PUT4 (SGD:S000005875)
GO-CAM causal activity model. Organism: Saccharomyces cerevisiae S288C.

Annotated activities:
- PUT4 has L-proline transmembrane transporter activity [PMID 14968425]
- PUT4 acts in neutral amino acid transport [PMID 10654085]
- PUT4 acts in gamma-aminobutyric acid transport [PMID 8455553]
- PUT4 acts in proline transport [PMID 10654085]
- PUT4 has neutral L-amino acid transmembrane transporter activity [PMID 10654085]
Other statements:
- PUT4 (located in plasma membrane) [PMID 28679684]